juniperonate biosynthesis

Organisms with evidence: Homo sapiens, Isochrysis galbana, Anemone leveillei
Source: MetaCyc

Steps:
1. malonyl-CoA + α-linolenoyl-CoA + H+ => (11Z,14Z,17Z)-3-oxoicosatrienoyl-CoA + coenzyme A + CO2 (EC 2.3.1.199; RXN-13441)
   enzyme: 3-oxo-icosatrienoyl-CoA synthase [Homo sapiens], encoded by ELOVL5 (PRO0530); located in membrane
   enzyme: 3-oxo-icosatrienoyl-CoA synthase [Isochrysis galbana], encoded by ASE2 (D3YQ70), ASE1 (Q8W213)
   enzyme: (11Z,14Z,17Z)-3-oxoicosatrienoyl-CoA synthase [Homo sapiens], encoded by ELOVL7 (A1L3X0); located in endoplasmic reticulum membrane, endoplasmic reticulum
2. (11Z,14Z,17Z)-3-oxoicosatrienoyl-CoA + NAD(P)H + H+ => (3R,11Z,14Z,17Z)-3-hydroxyicosatrienoyl-CoA + NAD(P)+ (EC 1.1.1.330; RXN-12994)
   no enzyme is linked to this step in the database
3. (3R,11Z,14Z,17Z)-3-hydroxyicosatrienoyl-CoA => (2E,11Z,14Z,17Z)-icosatetraenoyl-CoA + H2O (EC 4.2.1.134; RXN-13001)
   no enzyme is linked to this step in the database
4. (2E,11Z,14Z,17Z)-icosatetraenoyl-CoA + NADH + H+ => (11Z,14Z,17Z)-icosatrienoyl-CoA + NAD+ (EC 1.3.1.93; RXN-12997)
   no enzyme is linked to this step in the database
5. (11Z,14Z,17Z)-icosatrienoyl-CoA + oxygen + 2 ferrocytochrome b5 + 2 H+ => juniperonoyl-CoA + 2 H2O + 2 ferricytochrome b5 (EC 1.14.19.37; RXN-11678)
   enzyme: (11Z,14Z,17Z)-icosa-11,14,17-trienoyl-CoA 5-desaturase, gene not recorded (protein acyl-CoA 5-desaturase)
   enzyme: (11Z,14Z,17Z)-icosa-11,14,17-trienoyl-CoA 5-desaturase [Anemone leveillei], encoded by AL10, AL21

Genes (6): ELOVL5, ASE2, ASE1, ELOVL7, AL10, AL21

Identifier: PWY-7619
Synonyms: juniperonate biosynthesis,5,11,14,17-icosatetraenoic acid biosynthesis,5,11,14,17-icosatetraenoate biosynthesis; juniperonic acid biosynthesis
Pathway class: Polyunsaturated Fatty Acid Biosynthesis
Linked pathways: α-linolenoyl-CoA -> alpha-linolenate biosynthesis I (plants and red algae)
Expected taxonomic range: Eukaryota
Expected taxonomic range: Eukaryota
